RPS25
Organism: Homo sapiens
Identifier: P62851
Protein name: Small ribosomal subunit protein eS25

Regulation collected from pathway and interaction resources:
1. Signalling regulators without a cited paper, each activates RPS25: EIF1, EIF1AX, EIF2S2, EIF5, EIF5B, EIF6, RPS6KB1 [Wang]
2. FOXP3 (Forkhead box protein P3) regulates transcription of RPS25 [HTRIdb; PMID 20554955]
3. Binding partners, no direction known: HAP1 [HPRD, SPIKE; PMID 16169070, 16713569]; RPS11 [HINT, Wang; PMID 20951136, 35271311]; RPS16 [HINT, Wang; PMID 25901680, 28723557, 28732596, 29143818, 29401259, 31080011, 31160784, 32883864, 33289941, 33908345, 35271311, 35489072, 36321656, 37020024, 38641729]; RPS18 [HINT, Wang; PMID 23636399, 25901680, 25957688, 26155016, 27665925, 28723557, 28732596, 29143818, 29401259, 29875412, 31080011, 31160784, 32268098, 32680882, 32687489, 32744497, 32883864, 32908316, 32995777, 33009412, 33208940, 33289941, 33908345, 35489072, 35732735, 36259929, 36321656, 36951107, 37020024, 37733586, 37802027, 37992713, 38227611, 38287194, 38641729]; RPS19 [HINT, Wang; PMID 33208940]; RPS5 [HINT, Wang; PMID 23636399, 25901680, 25957688, 26155016, 27665925, 28723557, 28732596, 29143818, 29401259, 29875412, 31080011, 31160784, 32268098, 32680882, 32687489, 32744497, 32883864, 32908316, 32995777, 33009412, 33208940, 33289941, 33908345, 35489072, 35732735, 36259929, 36321656, 36951107, 37020024, 37733586, 37802027, 37992713, 38227611, 38287194, 38641729]; SGSM2 [HPRD, SPIKE; PMID 16169070]

Intercellular roles and location: ecm, intracellular